Organism: Rattus norvegicus
Source: CORUM 5.0

Subunits:
Erp29
Grp94
Hspa5
Tg

Complex: Thyroglobulin folding complex (Tg, Hspa5, Erp29, Grp94)